Reaction catalysed:
- (2R)-3-phosphoglycerate + NAD(+) = 3-phosphooxypyruvate + NADH + H(+)
Rhea reactions: (2R)-3-phosphoglycerate + NAD(+) = 3-phosphooxypyruvate + NADH + H(+) (RHEA:12641)
Pathways recorded on its proteins:
- Amino-acid biosynthesis; L-serine biosynthesis; L-serine from 3-phospho-D-glycerate (29)

Swiss-Prot proteins (29 in 26 organisms):
- Arabidopsis thaliana (Mouse-ear cress): PGDH1 (O49485), PGDH2 (O04130), PGDH3 (Q9LT69)
- Archaeoglobus fulgidus (strain ATCC 49558 / DSM 4304 / JCM 9628 / NBRC 100126 / VC-16): serA (O29445)
- Bacillus subtilis (strain 168): serA (P35136)
- Bos taurus (Bovine): PHGDH (Q5EAD2)
- Dictyostelium discoideum (Social amoeba): serA (Q54UH8)
- Escherichia coli (strain K12): serA (P0A9T0)
- Escherichia coli O157:H7: serA (P0A9T2)
- Escherichia coli O6:H1 (strain CFT073 / ATCC 700928 / UPEC): serA (P0A9T1)
- Haemophilus influenzae (strain ATCC 51907 / DSM 11121 / KW20 / Rd): serA (P43885)
- Homo sapiens (Human): PHGDH (O43175)
- Macaca fascicularis (Crab-eating macaque) (Cynomolgus monkey): PHGDH (Q60HD7)
- Methanocaldococcus jannaschii (strain ATCC 43067 / DSM 2661 / JAL-1 / JCM 10045 / NBRC 100440) (Methanococcus jannaschii): serA (Q58424)
- Methanothermobacter thermautotrophicus (strain ATCC 29096 / DSM 1053 / JCM 10044 / NBRC 100330 / Delta H) (Methanobacterium thermoautotrophicum): serA (O27051)
- Mus musculus (Mouse): Phgdh (Q61753)
- Mycobacterium bovis (strain ATCC BAA-935 / AF2122/97): serA (P0A545)
- Mycobacterium leprae (strain TN): serA (O33116)
- Mycobacterium tuberculosis (strain ATCC 25618 / H37Rv): serA (P9WNX3)
- Mycobacterium tuberculosis (strain CDC 1551 / Oshkosh): serA (P9WNX2)
- Pan troglodytes (Chimpanzee): PHGDH (A5A6P1)
- Pongo abelii (Sumatran orangutan) (Pongo pygmaeus abelii): PHGDH (Q5R7M2)
- Rattus norvegicus (Rat): Phgdh (O08651)
- Saccharomyces cerevisiae (strain ATCC 204508 / S288c) (Baker's yeast): SER33 (P40510), SER3 (P40054)
- Schizosaccharomyces pombe (strain 972 / ATCC 24843) (Fission yeast): SPCC364.07 (P87228)
- Shigella flexneri: serA (P0A9T3)
- Sus scrofa (Pig): PHGDH (A5GFY8)
- Synechocystis sp. (strain ATCC 27184 / PCC 6803 / Kazusa): serA (P73821)

This is EC 1.1.1.95, phosphoglycerate dehydrogenase.
Other names: 3-phosphoglycerate dehydrogenase; 3-phosphoglyceric acid dehydrogenase; 3PHP reductase; alphaKG reductase; alpha-phosphoglycerate dehydrogenase; D-3-phosphoglycerate dehydrogenase; glycerate-1,3-phosphate dehydrogenase; glycerate 3-phosphate dehydrogenase; PGDH; phosphoglycerate oxidoreductase; phosphoglyceric acid dehydrogenase
Class: Oxidoreductases (EC 1.-.-.-) > Acting on the CH-OH group of donors (EC 1.1.-.-) > With NAD(+) or NADP(+) as acceptor (EC 1.1.1.-)
Comments:
- Catalyzes the first committed and rate-limiting step in the phosphoserine pathway of serine biosynthesis.
- The reaction occurs predominantly in the direction of reduction.
- The enzyme from the bacterium Escherichia coli also catalyzes the activity of EC 1.1.1.399.
